# SLM6071469
Type: synthetic organic

Targets:
- sphingosine kinase 1 [SPHK1] (inhibitor, inhibition; pKi 5.2; human; PMID 31895563)
- sphingosine kinase 2 [SPHK2] (inhibitor, inhibition, selective; pKi 7.1; human; PMID 31895563)